Organism: Corynebacterium glutamicum ATCC 13032
Source: Abasy Atlas
Method: natural decomposition of the regulatory network into locally independent modules

Genes:
- benK3: benzoate transport transmembrane protein
- cg1226: 4-hydroxybenzoate 3-monooxygenase
- pcaB: 3-carboxy-cis,cis-muconate cycloisomerase
- pcaC: hypothetical protein
- pcaD: 3-oxoadipate enol-lactone hydrolase/4-carboxymuconolactone decarboxylase
- pcaF: acetyl-CoA acetyltransferase
- pcaH: protocatechuate dioxygenase beta subunit
- pcaI: fesuccinyl-CoA:3-ketoacid-coenzyme A transferase subunit
- pcaJ: succinyl-CoA:3-ketoacid-coenzyme A transferase subunit
- pcaO: LuxR family transcriptional regulator
- pcaR: IclR family transcriptional regulator

Regulatory module: Module M10.8: protocatechuate catabolic process
Enriched processes: protocatechuate catabolic process (GO:0019619, q = 2.5e-03)
